L-serine biosynthetic process (GO:0006564), L-cysteine biosynthetic process (GO:0019344)
Organism: Schizosaccharomyces pombe, Schizosaccharomyces pombe 972h-
Type: Gene Ontology causal activity model
basic pathway https://www.researchgate.net/publication/6852717_A_Peroxisomal_Glutathione_Transferase_of_Saccharomyces_cerevisiae_Is_Functionally_Related_to_Sulfur_Amino_Acid_Metabolism/figures?lo=1
Gene products: SPAC1039.06, SPAC29E6.06c, SPMITTRNACYS.01, SPMITTRNASER.01, SPMITTRNASER.02, cys11, cys2, dia4, fsf1, ser1, ser2, ser3, sry1

Steps, upstream to downstream:
1. phosphoglycerate dehydrogenase activity, enabled by ser3 [GO_REF:0000024]
   3-phosphonato-D-glycerate(3-) (located in cytosol) => 3-phosphonatooxypyruvate(3-) (located in cytosol)
   occurs in: cytosol [PMID 16823372]
   part of: L-serine biosynthetic process [GO_REF:0000024]
   provides input for step 2 (ser1 O-phospho-L-serine:2-oxoglutarate transaminase activity) [GO_REF:0000024]

2. O-phospho-L-serine:2-oxoglutarate transaminase activity, enabled by ser1 [GO_REF:0000033]
   O-phosphonato-L-serine(2-) (located in cytosol) + 3-phosphonatooxypyruvate(3-) (located in cytosol) + L-glutamate(1-) (located in cytosol) => 2-oxoglutarate(2-) (located in cytosol) [GO_REF:0000033]
   occurs in: cytosol [PMID 16823372]
   part of: L-serine biosynthetic process [GO_REF:0000033]
   provides input for step 3 (ser2 L-phosphoserine phosphatase activity) [GO_REF:0000033]

3. L-phosphoserine phosphatase activity, enabled by ser2 [GO_REF:0000033]
   O-phosphonato-L-serine(2-) (located in cytosol) => L-serine zwitterion (located in cytosol) [GO_REF:0000024]
   occurs in: cytosol [GO_REF:0000111]
   part of: L-serine biosynthetic process [GO_REF:0000033]

4. serine racemase activity, enabled by sry1 [GO_REF:0000116, PMID 19155267, PMID 19640845, PMID 24314397]
   D-serine zwitterion (located in cytosol) => L-serine zwitterion (located in cytosol) [GO_REF:0000116, PMID 19155267, PMID 19640845, PMID 24314397]
   occurs in: cytosol [GO_REF:0000111]
   part of: D-serine catabolic process [PMID 19640845]

5. serine-tRNA ligase activity, enabled by dia4 [GO_REF:0000033]
   input: L-serine zwitterion (located in mitochondrial matrix); SPMITTRNASER.01
   occurs in: mitochondrial matrix [GO_REF:0000111]
   part of: tRNA aminoacylation for mitochondrial protein translation [GO_REF:0000033]

6. serine-tRNA ligase activity, enabled by dia4 [GO_REF:0000033]
   L-serine zwitterion (located in mitochondrial matrix) + SPMITTRNASER.02 => Ser-tRNA(Ser)
   occurs in: mitochondrial matrix [GO_REF:0000111]
   part of: tRNA aminoacylation for mitochondrial protein translation [GO_REF:0000111]

7. L-serine transmembrane transporter activity, enabled by fsf1 [GO_REF:0000024]
   L-serine zwitterion (located in cytosol) => L-serine zwitterion (located in mitochondrial matrix)
   occurs in: mitochondrial inner membrane [GO_REF:0000033]
   part of: serine import into mitochondrion [GO_REF:0000024, GO_REF:0000033]

8. L-serine O-succinyltransferase activity, enabled by cys2 [PMID 28581482]
   L-serine zwitterion (located in mitochondrial matrix) => O-succinyl-L-serine (located in mitochondrial matrix) [PMID 28581482]
   occurs in: mitochondrial matrix [PMID 16823372]
   part of: L-cysteine biosynthetic process [GO_REF:0000033, PMID 27558664]

9. cysteine synthase activity, enabled by cys11 [GO_REF:0000033, PMID 14981292, PMID 17482430]
   O-succinyl-L-serine (located in mitochondrial matrix) + hydrogen sulfide (located in mitochondrion) => L-cysteine zwitterion (located in mitochondrial matrix) + succinate (located in mitochondrial matrix) [GO_REF:0000033, PMID 14981292, PMID 17482430]
   occurs in: mitochondrial matrix [GO_REF:0000111]
   part of: L-cysteine biosynthetic process [GO_REF:0000033, PMID 14981292, PMID 17482430]

10. cysteine-tRNA ligase activity, enabled by SPAC29E6.06c [GO_REF:0000033]
   L-cysteine zwitterion (located in mitochondrial matrix) + SPMITTRNACYS.01 => Cys-tRNA(Cys) [GO_REF:0000033]
   occurs in: mitochondrial matrix [GO_REF:0000111]
   part of: tRNA aminoacylation for protein translation [GO_REF:0000033]

11. D-serine ammonia-lyase activity, enabled by SPAC1039.06 [GO_REF:0000033, GO_REF:0000116]
   input: D-serine zwitterion (located in cytosol) [GO_REF:0000116, PMID 19155267]
   occurs in: cytosol [PMID 16823372]
   part of: D-serine catabolic process [GO_REF:0000033]